Reaction: 2 Fe(2+) (MNXM1370983) + riboflavin (MNXM270) + 2 enterobactin (MNXM883) = 7 H(+) (MNXM1) + 4a,5-dihydroriboflavin (MNXM727501) + 2 Fe-enterobactin (MNXM730707)
Mass and charge balanced.

The same reaction in each source database:
- BiGG: 2 Enterochelin + 2 Fe2+ mitochondria + 2 H+ + Riboflavin C17H20N4O6 = 2 Fe-enterobactin + Reduced riboflavin

Names: Fe-enterobactin reduction (Fe(III)-unloading)

Source identifiers: BiGG FEENTERR3
MetaNetX MNXR99545
